MNXR201170: reaction in the MetaNetX namespace

Reaction: diphosphate + (E)-beta-farnesene = (2Z,6E)-farnesyl diphosphate
Mass and charge balanced.

The same reaction in each source database:
- Rhea 68856: (2Z,6E)-farnesyl diphosphate = (E)-beta-farnesene + diphosphate
